Reaction: Thiamine diphosphate + (S)-2-Acetolactate <-> Pyruvate + 2-(alpha-Hydroxyethyl)thiamine diphosphate (SABIO-RK)